MNXR132139: peptidyl-dipeptidase A

Reaction: Leu-enkephalinamide (MNXM168211) + H2O (WATER) = Phe-Leu-NH2 (MNXM168859) + L-tyrosylglycylglycine (MNXM730188)
Not balanced or not checked.
Compounds:
- Leu-enkephalinamide (MNXM168211; sabiorkM:28982), C28H38N6O6, charge 0, SMILES CC(C)CC(N=C(O)C(CC1=CC=CC=C1)N=C(O)CN=C(O)CN=C(O)C(N)CC1=CC=C(O)C=C1)C(=N)O
- H2O (WATER; mnx:WATER), H2O, charge 0, SMILES [H]O[H]
- Phe-Leu-NH2 (MNXM168859; sabiorkM:28981)
- L-tyrosylglycylglycine (MNXM730188; chebi:190708), C13H17N3O5, charge 0, SMILES [NH3+][C@@H](CC1=CC=C(O)C=C1)C(=O)NCC(=O)NCC(=O)[O-]
EC numbers: 3.4.15.1 (peptidyl-dipeptidase A)

The same reaction in each source database:
- SABIO-RK 13563: H2O + Leu-enkephalinamide = Tyr-Gly-Gly + Phe-Leu-NH2
